Organism: Mus musculus

Ligands in cell-cell communication lists:
1. Notch1 (Neurogenic locus notch homolog protein 1): listed by Baccin 2020, OmniPath ligrecextra; most lists have ligand and receptor the other way round; membrane ligand; curators' verdict: not expressed
2. B1AQ85: listed by OmniPath ligrecextra; PMID 16713569, 16189514
3. B1AQ89: listed by OmniPath ligrecextra; PMID 16713569, 16189514
4. B1AQ90: listed by OmniPath ligrecextra; PMID 16713569, 16189514
5. Q9D732: listed by OmniPath ligrecextra; PMID 16713569, 16189514

Receptor: Dlk2
Protein name: Protein delta homolog 2